Protein: TAOK2 (TAO kinase 2)
Species: Homo sapiens
Database: PhosphoSitePlus regulatory sites
Protein type: Apoptosis; EC 2.7.11.1; KINASE; Kinase, protein; Membrane protein, integral; Membrane protein, multi-pass; Protein kinase, STE; Protein kinase, Ser/Thr (non-receptor)
UniProt: Q9UL54

Modified sites with a known effect (2):
- S181 phosphorylation: SIMAPANsFVGTPYW | domain Pkinase | function: intracellular localization | process: apoptosis, induced | PMID 17158878
- T468 phosphorylation: RNRDHFAtIRTASLV | process: cytoskeletal reorganization | note: spine development | PMID 25456499
